3'-amino-3'-deoxy adenosine (cpd22560) in ModelSEED biochemistry

formula C10H15N6O3, charge 1, mass 266.0; SMILES Nc1ncnc2c1ncn2[C@@H]1O[C@H](CO)[C@@H]([NH3+])[C@H]1O; InChIKey ILDPUOKUEKVHIL-QYYRPYCUSA-O

Synonyms: 3'-amino-3'-deoxyadenosine; Adenosine, 3'-amino-3'-deoxy-; Spalgomycin

MetaCyc CPD-10101

Formed in:
- H2O + 3'-Amino-3'-deoxy-AMP => Phosphate + 3'-amino-3'-deoxy adenosine (rxn25576)
Consumed in:
- L-Tyrosine + 3'-amino-3'-deoxy adenosine <=> H2O + N6,N6,O-tridemethylpuromycin (rxn25577)